# Pden_3389 regulon

Organism: Roseovarius sp. 217
Source: RegPrecise 3
Regulator type: Transcription factor
Size: 9 genes in 2 operons
Method: comparative genomics reconstruction; positions are relative to the first gene's start codon

Regulated operons:
Operon dld2-Pden_3389
  Sites: TTGTTGAATTGAATTC at -71 (score 3.9); GAATTGAATTCTGAAT at -66 (score 3.8); ATTCTGAATTCAATAT at -59 (score 4.8)
  dld2 (ROS217_09190): D-lactate dehydrogenase, alternative
  Pden_3389 (ROS217_09195): Transcriptional regulator associated with tricarboxylic transport, GntR family
Operon sgaA-tctC-tctB-tctA-ROS217_09165-caiB-Jann_1165
  Sites: ATATTGAATTCAGAAT at -100 (score 4.8); ATTCAGAATTCAATTC at -93 (score 3.8); GAATTCAATTCAACAA at -88 (score 3.9)
  sgaA (ROS217_09185): Serine--glyoxylate aminotransferase (EC 2.6.1.45)
  tctC (ROS217_09180): Tricarboxylate transport protein TctC, periplasmic binding subunit
  tctB (ROS217_09175): Tricarboxylate transport protein TctB, small permease component
  tctA (ROS217_09170): Tricarboxylate transport membrane protein TctA, large permease component
  ROS217_09165: Enoyl-CoA hydratase/isomerase
  caiB (ROS217_09160): L-carnitine dehydratase/bile acid-inducible protein F
  Jann_1165 (ROS217_09155): 2-keto-4-pentenoate hydratase (EC 4.2.1.-)

Biological process: Glycolate utilization; Lactate utilization
Regulator family: GntR/Others
Regulator locus tag: ROS217_09195
Regulog: Pden_3389 - Rhodobacterales
